Ortholog: abieta-7,13-dien-18-ol hydroxylase
KEGG ortholog K14040
Symbol: CYP720B, PTAO
EC: 1.14.14.145

Reactions catalysed:
  Abietinol + [Reduced NADPH---hemoprotein reductase] + Oxygen <=> Abietal + [Oxidized NADPH---hemoprotein reductase] + 2 H2O (R06354)
  Abietinol + [Reduced NADPH---hemoprotein reductase] + Oxygen <=> Abieta-7,13-dien-18,18-diol + [Oxidized NADPH---hemoprotein reductase] + H2O (R10077)
  Abieta-7,13-dien-18,18-diol <=> Abietal + H2O (R10078)
  Abietal + [Reduced NADPH---hemoprotein reductase] + Oxygen <=> Abietate + [Oxidized NADPH---hemoprotein reductase] + H2O (R12123)

Pathways:
  Diterpenoid biosynthesis (map00904)
  Metabolic pathways (map01100)
  Biosynthesis of secondary metabolites (map01110)

Functional classification:
  KEGG Orthology (KO) > Brite Hierarchies > Protein families: metabolism > Cytochrome P450
  Enzymes > 1. Oxidoreductases > 1.14  Acting on paired donors, with incorporation or reduction of molecular oxygen > 1.14.14  With reduced flavin or flavoprotein as one donor, and incorporation of one atom of oxygen into the other donor > 1.14.14.145  abieta-7,13-dien-18-ol hydroxylase
  Cytochrome P450 > Cytochrome P450, plant type > CYP720 family

Cross-references:
  GO: 0036204

References:
  Ro DK et al. Loblolly pine abietadienol/abietadienal oxidase PtAO (CYP720B1) is a multifunctional, multisubstrate cytochrome P450 monooxygenase. Proc Natl Acad Sci U S A 102:8060-5 (2005) PMID:15911762 [CYP720B1]
  Ro DK and Bohlmann J. Diterpene resin acid biosynthesis in loblolly pine (Pinus taeda): functional characterization of abietadiene/levopimaradiene synthase (PtTPS-LAS) cDNA and subcellular targeting of PtTPS-LAS and abietadienol/abietadienal oxidase (PtAO, CYP720B1). Phytochemistry 67:1572-8 (2006) doi:10.1016/j.phytochem.2006.01.011
  Hamberger B et al. Evolution of diterpene metabolism: Sitka spruce CYP720B4 catalyzes multiple oxidations in resin acid biosynthesis of conifer defense against insects. Plant Physiol 157:1677-95 (2011) PMID:21994349 [CYP720B4]
